# Hook3-Vps16 complex

Organism: Homo sapiens
Source: CORUM
Cell line: human embryonic kidney 293T cells
Purification: anti tag coimmunoprecipitation
Reference: PMID 18799622

FTS and Hook proteins associate with class B and class C components of the HOPS complex.

Subunits (2):
- VPS16 (VPS16 core subunit of CORVET and HOPS complexes): Vacuolar protein sorting-associated protein 16 homolog
- HOOK3 (hook microtubule tethering protein 3): Protein Hook homolog 3

Functions: endosomal transport
